Relations of Homo sapiens HMCN1 in Comparative Toxicogenomics Database, through Pathway Commons
This database curates links between chemicals and genes. Its gene-to-gene pairs are inferred by rule, often only because both genes are linked to the same chemical, so the cited papers may not show a direct effect.

HMCN1 has its expression controlled by NOG [PMID 27188386]; TGFB1 [PMID 30165855].
HMCN1 is affected by 17beta-estradiol [PMID 21185374, 30165855]; CGP 52608 [PMID 28238834]; Dasatinib [PMID 20579391]; Lasiocarpine [PMID 32234424]; N(alpha)-methyl-L-tryptophan [PMID 31054353]; O-methyleugenol [PMID 32234424]; aflatoxin B1 [PMID 27153756, 30157460]; aristolochic acid A [PMID 33212167]; benzo[a]pyrene [PMID 21569818, 21714911, 22300585, 27901495, 30157460, 32234424]; benzo[e]pyrene [PMID 30157460]; bisphenol A [PMID 25181051, 26364221, 29458080, 31601247, 34947998, 36232920 and 1 more]; calcitriol [PMID 16002434]; daidzein [PMID 27424125]; daidzein 7-O-beta-D-glucoside [PMID 27424125]; dexamethasone [PMID 25047013]; dorsomorphin [PMID 27188386]; ethanol [PMID 31059573]; genistein [PMID 27424125]; genistein 7-O-beta-D-glucoside [PMID 27424125]; glycitein [PMID 27424125]; glycitin [PMID 27424125]; methapyrilene [PMID 30157460]; methylmercury chloride [PMID 28001369]; mono(2-ethylhexyl) phthalate [PMID 36695872]; nickel atom [PMID 24768652, 25583101].
HMCN1 is affected by ochratoxin A [PMID 30559759]; paracetamol [PMID 26690555, 33387578]; progesterone [PMID 21795739]; raloxifene hydrochloride [PMID 21185374]; trichostatin A [PMID 24935251, 26272509, 27188386]; triclosan [PMID 30510588]; valproic acid [PMID 24383497, 24935251, 25979313, 26272509, 27188386, 28001369]; xylitol [PMID 32275922]; zoledronic acid [PMID 24714768].
HMCN1 is in a complex with RORA.